EC 3.4.21.41: complement subcomponent C1r (BRENDA) (part 2 of 2)
Reaction: Selective cleavage of Lys(or Arg)-/-Ile bond in complement subcomponent C1s to form C_overbar_1s_ (EC 3.4.21.42)

Bally, I.; Ancelet, S.; Moriscot, C.; Gonnet, F.; Mantovani, A.; Daniel, R.; Schoehn, G.; Arlaud, G.J.; Thielens, N.M. Expression of recombinant human complement C1q allows identification of the C1r/C1s-binding sites (2013), Proc. Natl. Acad. Sci. USA, 110, 8650-8655.
Organisms: Homo sapiens
Protein: C1R (P00736)
Natural substrates and products: complement C1q zymogen + H2O -> active complement C1q +
Substrates and products: complement C1q zymogen + H2O -> active complement C1q +; complement C1q zymogen + H2O no or reduced activity with substrate mutants K59A, K61A, K58A, and K58A/K59A/K61A; products: active complement C1q +
Function: metabolism hexameric complement C1q is a versatile recognition protein that senses a wide variety of immune and nonimmune ligands, including pathogens and altered self components, and triggers the classical complement pathway through activation of its associated proteases C1r and C1s, EC 3.4.21.42. Residues LysB61 and LysC58 each play a key role in the interaction with C1s-C1r-C1r-C1s, with LysA59 being involved to a lesser degree
Localisation: extracellular
Source tissue: blood serum
Temperature optimum: 37 assay at
Cloning: development and evaluation of a method for expression of recombinant full-length human C-terminally tagged C1q involving stable transfection of HEK 293-F mammalian cells
Names used: proteases C1r
pH Optimum: 7.4 assay at

Beveridge, A.J.; Wallis, R.; Samani, N.J. A molecular dynamics study of C1r and C1s dimers: implications for the structure of the C1 complex (2012), Proteins, 80, 1987-1997.
Organisms: Homo sapiens
Protein: C1R (P00736)
Function: metabolism complement is an important part of the immune system. It is initiated through three different pathways known as the classical, lectin, and alternative pathway. The multimolecular C1 complex of the classical pathway consists of a subcomponent, C1q, which binds to a tetramer comprising two C1r and two C1s proteases, EC 3.4.21.41 and EC 3.4.21.42, respectively; the C1s/C1r/C1r/C1s tetramer forms a complex with C1q by interacting with the stems. C1r is a homologous multidomain protease containing an N-terminal CUB module, an EGF-like module, a second CUB module, two complement control modules CCP, and a serine protease domain SP. The three domains that constitute the catalytic fragment of C1r (CCP1-CCP2-SP) readily form head-to-tail dimers. The CUB1-EGF-CUB2 fragments of C1r also dimerize. Interaction analysis and structure-function relationship, formation of the C1 complex, molecular dynamics simulations and thermodynamics, detailed overview; physiological function C1r is a zymogen, activation of C1 occurs when the C1q subcomponent binds to a pathogen via its globular heads resulting in autolytic activation of C1r followed, in turn, by C1r-mediated activation of C1s
Subunits: More each C1r monomer consists of six domains, CUB1-EGF-CUB2-CCP1-CCP2-SP, i.e. an N-terminal CUB module, an EGF-like module, a second CUB module, two complement control modules CCP, and a serine protease domain SP. The three domains that constitute the catalytic fragment of C1r (CCP1-CCP2-SP) readily form head-to-tail dimers. The CUB1-EGF-CUB2 fragments of C1r also dimerize
Crystal structure: crystal structure analysis, PDB IDs 1APQ
Names used: C1r; C1r protease

Kapferer-Seebacher, I.; Pepin, M.; Werner, R.; Aitman, T.J.; Nordgren, A.; Stoiber, H.; Thielens, N.; Gaboriaud, C.; Amberger, A.; Schossig, A.; Gruber, R.; Giunta, C.; Bamshad, M.; Bjoerck, E.; Chen, C.; Chitayat, D.; Dorschner, M.; Schmitt-Egenolf, M.; Hale, C.J.; Hanna, D.; Hennies, H.C.; Heiss-Kisielewsky, I. Periodontal Ehlers-Danlos syndrome is caused by mutations in C1R and C1S, which encode subcomponents C1r and C1s of complement (2016), Am. J. Hum. Genet., 99, 1005-1014 .
Organisms: Homo sapiens
Protein: C1R (P00736)
Metals and ions: Ca2+ (dependent on)
Variants: C309W (the mutation is associated with periodontal Ehlers-Danlos syndrome); C338R (the mutation is associated with periodontal Ehlers-Danlos syndrome); C358F (the mutation is associated with periodontal Ehlers-Danlos syndrome); C371W (the mutation is associated with periodontal Ehlers-Danlos syndrome); D290G (the mutation is associated with periodontal Ehlers-Danlos syndrome); G297D (the mutation is associated with periodontal Ehlers-Danlos syndrome); I306-C309del (the deletion mutations are associated with periodontal Ehlers-Danlos syndrome); L300P (the mutation is associated with periodontal Ehlers-Danlos syndrome); R301P (the mutation is associated with periodontal Ehlers-Danlos syndrome); R401-Y405del (the deletion mutations are associated with periodontal Ehlers-Danlos syndrome); V50D (the mutation is associated with periodontal Ehlers-Danlos syndrome); W364C (the mutation is associated with periodontal Ehlers-Danlos syndrome); W435R (the mutation is associated with periodontal Ehlers-Danlos syndrome); Y302C (the mutation is associated with periodontal Ehlers-Danlos syndrome)
Names used: C1r

Schaer, C.A.; Owczarek, C.; Deuel, J.W.; Schauer, S.; Baek, J.H.; Yalamanoglu, A.; Hardy, M.P.; Scotney, P.D.; Schmidt, P.M.; Pelzing, M.; Soupourmas, P.; Buehler, P.W.; Schaer, D.J. Phenotype-specific recombinant haptoglobin polymers co-expressed with C1r-like protein as optimized hemoglobin-binding therapeutics (2018), BMC Biotechnol., 18, 15 .
Organisms: Homo sapiens
Protein: C1RL (Q9NZP8)
Natural substrates and products: prohaptoglobin + H2O -> haptoglobin + ? (the enzyme cleaves prohaptoglobin after arginine R102 in variants Hp1F and Hp1S or after R161 in variant Hp2FS)
Localisation: endoplasmic reticulum
Source tissue: FS-293F cell
Subunits: x * 68000, SDS-PAGE
Names used: C1r-LP; complement C1r subcomponent-like protein

Nilojan, J.; Bathige, S.D.N.K.; Kugapreethan, R.; Yang, H.; Kim, M.J.; Nam, B.H.; Lee, J. Molecular features and the transcriptional and functional delineation of complement system activators C1r and C1s from Sebastes schlegelii (2018), Dev. Comp. Immunol., 81, 279-290 .
Organisms: Sebastes schlegelii
Protein: A0A2I6BQJ9 (black rockfish)
Natural substrates and products: complement component C1s + H2O -> activated complement component C1s + ?
Substrates and products: succinylated casein + H2O -> ?
Expression: up-regulated (the enzyme mRNA expression is significantly upregulated in spleen and liver after pathologic stress with Streptococcus iniae)
Source tissue: gill (high expression); liver (highest expression)
Subunits: x * 69500, enzyme fused to maltose binding protein, SDS-PAGE; x * 75900, calculated from amino acid sequence
pI: 5.1 (calculated from amino acid sequence)
Cloning: expressed in Escherichia coli BL21 cells
Purification: maltose affinity column chromatography
Names used: C1r

Godahewa, G.I.; Bathige, S.D.; Herath, H.M.; Noh, J.K.; Lee, J. Characterization of rock bream (Oplegnathus fasciatus) complement components C1r and C1s in terms of molecular aspects, genomic modulation, and immune responsive transcriptional profiles following bacterial and viral pathogen exposure (2015), Fish Shellfish Immunol., 46, 656-668 .
Organisms: Oplegnathus fasciatus
Protein: A0A0K0LFE3 (rock bream)
Natural substrates and products: complement component C1s + H2O -> activated complement component C1s + ?
Expression: up-regulated (the enzyme expression is significantly upregulated in response to pathogenic bacterial and viral infections with Edwardsiella tarda, Streptococcus iniae, and rock bream iridovirus)
Source tissue: blood (highest expression); gill; head kidney; kidney; liver; muscle (marginal expression)
Subunits: x * 78000, calculated from amino acid sequence
pI: 5.3 (calculated from amino acid sequence)
Names used: C1r

Almitairi, J.O.M.; Venkatraman Girija, U.; Furze, C.M.; Simpson-Gray, X.; Badakshi, F.; Marshall, J.E.; Schwaeble, W.J.; Mitchell, D.A.; Moody, P.C.E.; Wallis, R. Structure of the C1r-C1s interaction of the C1 complex of complement activation (2018), Proc. Natl. Acad. Sci. USA, 115, 768-773 .
Organisms: Homo sapiens
Protein: C1R (P00736)
Natural substrates and products: complement component C1s + H2O -> activated complement component C1s + ?
Metals and ions: Ca2+ (dependent on)
Function: physiological function (multiprotein complex C1 triggers the destruction of invading pathogens via lysis or by stimulation of innate and adaptive immune processes)
Subunits: homodimer (2 * 90000, component C1r, calculated from amino acid sequence)
Crystal structure: complex between the CUB1-EGF-CUB2 domains of C1r and C1s, sitting drop vapor diffusion method, in imidazole buffer at pH 8.0 with PEG 8000 as the precipitant
Cloning: expressed in Chinese hamster ovary cells
Purification: nickel-Sepharose affinity column chromatography and Superdex 200 gel filtration
Names used: multiprotein complex C1 (the multiprotein complex C1 is formed from the recognition subcomponent C1q and a tetramer of proteases C1r2C1s2)